UMP biosynthesis via salvage pathway in Clostridium novyi (strain NT)

Class: Pyrimidine metabolism

Sub-pathway: UMP from uracil
Step 1 of 1: Uracil phosphoribosyltransferase, gene upp (NT01CX_0542), UniProt A0Q306, EC 2.4.2.9
  UMP + diphosphate = 5-phospho-alpha-D-ribose 1-diphosphate + uracil [RHEA:13017]
  Cofactors: Mg(2+)
  Regulation: Allosterically activated by GTP.
  Evidence for the pathway: by sequence model

Sub-pathway: UMP from uridine
Step 1 of 1: Uridine kinase, gene udk (NT01CX_2269), UniProt A0Q140, EC 2.7.1.48
  uridine + ATP = UMP + ADP + H(+) [RHEA:16825]
  cytidine + ATP = CMP + ADP + H(+) [RHEA:24674]
  Location: Cytoplasm
  Evidence for the pathway: by sequence model
